One subsystem of iCBG21FR (BioModels MODEL2102050001), a genome-scale metabolic model of Corynebacterium glutamicum ATCC 13032: 14 reactions and 21 genes.

- ATP + Acetate <=> ADP + Acetyl phosphate in the cytosol. Acetate kinase (EC 2.7.2.15, 2.7.2.1), encoded by lcl_NC_006958_1_prot_WP_003853648_1_2634 or lcl_NC_006958_1_prot_WP_003862874_1_2627.
- Acetyl-CoA + Phosphate <=> Coenzyme A + Acetyl phosphate in the cytosol. Phosphotransacetylase (EC 2.3.1.8), encoded by lcl_NC_006958_1_prot_WP_011015350_1_2628.
- D-Glycerate 2-phosphate <=> H2O + Phosphoenolpyruvate in the cytosol. Enolase (EC 4.2.1.11), encoded by lcl_NC_006958_1_prot_WP_003856756_1_947.
- H2O + CO2 + Phosphoenolpyruvate => Oxaloacetate + H+ + Phosphate in the cytosol. Phosphoenolpyruvate carboxylase (EC 4.1.1.31), encoded by lcl_NC_006958_1_prot_WP_011014465_1_1540.
- L-Malate + Nicotinamide adenine dinucleotide <=> Nicotinamide adenine dinucleotide - reduced + Oxaloacetate + H+ in the cytosol. Malate dehydrogenase (EC 1.1.1.299, 1.1.1.37), encoded by lcl_NC_006958_1_prot_WP_011013798_1_638 or lcl_NC_006958_1_prot_WP_011015079_1_2263.
- D-Fructose 1,6-bisphosphate <=> Glyceraldehyde 3-phosphate + Dihydroxyacetone phosphate in the cytosol. Fructose-bisphosphate aldolase (EC 4.1.2.13), encoded by lcl_NC_006958_1_prot_WP_011015363_1_2644.
- H2O + D-Fructose 1,6-bisphosphate => D-Fructose 6-phosphate + Phosphate in the cytosol. Fructose-bisphosphatase (EC 3.1.3.11), encoded by lcl_NC_006958_1_prot_WP_003856830_1_987 or lcl_NC_006958_1_prot_WP_011013898_1_776.
- D-Glycerate 2-phosphate <=> 3-Phospho-D-glycerate in the cytosol. Phosphoglycerate mutase (EC 5.4.2.11, 5.4.2.12, 5.4.2.1), encoded by lcl_NC_006958_1_prot_WP_003855496_1_392 or lcl_NC_006958_1_prot_WP_003859605_1_2123 or lcl_NC_006958_1_prot_WP_011013662_1_443.
- Nicotinamide adenine dinucleotide + 3-Phospho-D-glycerate => Nicotinamide adenine dinucleotide - reduced + 3-Phosphohydroxypyruvate + H+ in the cytosol. Phosphoglycerate dehydrogenase (EC 1.1.1.95), encoded by lcl_NC_006958_1_prot_WP_003854094_1_1246.
- L-Glutamate + 3-Phosphohydroxypyruvate => 2-Oxoglutarate + O-Phospho-L-serine in the cytosol. Phosphoserine transaminase (EC 2.6.1.52), encoded by lcl_NC_006958_1_prot_WP_011013913_1_805.
- O-Phospho-L-serine + H2O => L-Serine + Phosphate in the cytosol. Phosphoserine phosphatase (L-serine) (EC 3.1.3.3), encoded by lcl_NC_006958_1_prot_WP_003855543_1_403 or lcl_NC_006958_1_prot_WP_003856097_1_1504 or lcl_NC_006958_1_prot_WP_003860289_1_2402.
- 5,6,7,8-Tetrahydrofolate + L-Serine <=> 5,10-Methylenetetrahydrofolate + Glycine + H2O in the cytosol. Glycine hydroxymethyltransferase, reversible (EC 2.1.2.1), encoded by lcl_NC_006958_1_prot_WP_003856790_1_966.
- ATP + Phenol + H2O => AMP + Phosphate + Phenylphosphate + 2 H+ in the cytosol. Phenylphosphate synthase (EC 2.7.9.-), encoded by lcl_NC_006958_1_prot_WP_011013724_1_532 and lcl_NC_006958_1_prot_WP_011013725_1_533.
- Propanoyl-CoA + Phosphate => Propanoyl phosphate + Coenzyme A in the cytosol. Phosphate acetyltransferase (EC 2.3.1.8, 2.3.1.222), encoded by lcl_NC_006958_1_prot_WP_011015350_1_2628.

Subsystem: G cgb00680